Relations of Homo sapiens SLC25A4 in PathBank, through Pathway Commons
The pairs below are inferred automatically from reactions and complexes. Any citations are for those, not for the pair itself.

SLC25A4 catalyses a step that follows the step catalysed by HK1.